Rociletinib (USAN/INN)
KEGG drug D10858

## Properties
Formula: C27H28F3N7O3
Exact mass: 555.2206
Mol weight: 555.55

## Efficacy
Antineoplastic, Receptor tyrosine kinase inhibitor

## Targets
EGFR

## Pathways of the targets
MAPK signaling pathway (hsa04010)
ErbB signaling pathway (hsa04012)
Pathways in cancer (hsa05200)

## Class
Antineoplastic
DG01918  Tyrosine kinase inhibitor
DG01917  Receptor tyrosine kinase inhibitor
DG03162  EGFR inhibitor

## Classification
Anatomical Therapeutic Chemical (ATC) classification > L ANTINEOPLASTIC AND IMMUNOMODULATING AGENTS > L01 ANTINEOPLASTIC AGENTS > L01E PROTEIN KINASE INHIBITORS > L01EB Epidermal growth factor receptor (EGFR) tyrosine kinase inhibitors > L01EB05 Rociletinib
Drug groups > Antineoplastic > DG01918  Tyrosine kinase inhibitor > DG01917  Receptor tyrosine kinase inhibitor > DG03162  EGFR inhibitor
Target-based classification of drugs > Protein kinases > Receptor tyrosine kinases (RTK) > EGFR family > EGFR

## Comment
ATC code: L01EB05

## Cross-references
CAS: 1374640-70-6
PubChem: 319902658
PDB-CCD: 8JC[PDBj]
